superpathway of acrylonitrile degradation

Source: MetaCyc pathway diagram

Processes:
1. acrylonitrile + H2O => acrylamide
   catalysed by: nitrile hydratase (NthB, NthA); nitrile hydratase (NthA, NthB)
2. acrylamide + H2O => ammonium + acrylate
   catalysed by: amidase (needs or is activated by Fe2+) (inhibited by Ni2+, Hg2+, Cu2+); AmiE
3. acrylonitrile + 2 H2O => ammonium + acrylate
   catalysed by: aliphatic nitrilase

Identifier: P344-PWY
